One subsystem of OptFlux repository model Arabidopsis_core_model, a genome-scale metabolic model of Arabidopsis thaliana: 7 reactions and 17 genes.

1. Thr aldolase, EC 4.1.2.5
   Threonine -> Acetaldehyde + Glycine  (cytosol)
   Genes: THA1

2. ACD oxidoreductase, EC 1.2.1.3
   H2O, water + NAD+ + Acetaldehyde -> H+, proton + NADH + Acetate  (cytosol)
   Genes: ALDH22A1 or ALDH2C4 or ALDH3F1 or ALDH3H1 or ALDH7B4

3. Catalase, EC 1.11.1.6
   2 Hydrogen peroxide -> 2 H2O, water + O2, oxygen  (chloroplast)
   Genes: 4*(CAT3 or CAT1 or CAT2)

4. GCA oxidase, EC 1.1.3.15
   O2, oxygen + Glycolate -> Glyoxylate + Hydrogen peroxide  (chloroplast)
   Genes: GOX1 or GOX2

5. Ser:GLX aminotransferase, EC 2.6.1.45
   Serine + Glyoxylate -> Glycine + Hydroxypyruvate  (chloroplast)
   Genes: 2*(AGT

6. GCEA dehydrogenase, EC 1.1.1.29
   H+, proton + NADH + Hydroxypyruvate -> NAD+ + Glycerate  (chloroplast)
   Genes: HPR

7. Glu:GLX aminotransferase, EC 2.6.1.4
   Glutamate + Glyoxylate -> alpha-Ketoglutarate, 2-Oxoglutarate + Glycine  (chloroplast)
   Genes: GGT1 or AOAT2

Subsystem: glycine synthesis